# (GlcN)2
KEGG glycan G01629

Properties:
  Mass: 340.3
  Composition: (GlcN)2

Cross-references:
  CCSD
  GlyTouCan: G83234UJ
  JCGGDB: JCGG-STR008862
